Disease: Acute alcohol sensitivity
KEGG disease H01071
Category: Inherited metabolic disorder

Aldehyde dehydrogenases (ALDHs) are important enzymes that eliminate toxic aldehydes by catalysing their oxidation to non-reactive acids. It is reported that a deficiency in the ALDH2 is associated with the alcohol flush reaction. More than 40% of the East Asians population carries a common ALDH2 mutant allele, which results in a dramatic reduction in the enzymatic activity when compared with the wild-type allele.

Genes
- ALDH2 (aldehyde dehydrogenase 2 family member)

Pathways
- Glycolysis / Gluconeogenesis (hsa00010)
- Pyruvate metabolism (hsa00620)

Classification
- Human diseases in ICD-11 classification > 06 Mental, behavioural or neurodevelopmental disorders > Disorders due to substance use or addictive behaviours > Disorders due to substance use > 6C40  Disorders due to use of alcohol

Cross-references
- ICD-11: 6C40.3
- OMIM: 610251

References
- Dickson PA et al. Effects of variation at the ALDH2 locus on alcohol metabolism, sensitivity, consumption, and dependence in Europeans. Alcohol Clin Exp Res 30:1093-100 (2006) doi:10.1111/j.1530-0277.2006.00128.x
- Chen CH et al. Mitochondrial aldehyde dehydrogenase and cardiac diseases. Cardiovasc Res 88:51-7 (2010) doi:10.1093/cvr/cvq192
